4-Amino-2-methyl-5-diphosphomethylpyrimidine (cpd02894) in ModelSEED biochemistry

formula C6H8N3O7P2, charge -3, mass 297.0; SMILES Cc1ncc(COP(=O)([O-])OP(=O)([O-])[O-])c(N)n1; InChIKey AGQJQCFEPUVXNK-UHFFFAOYSA-K

Synonyms: (4-amino-2-methylpyrimidin-5-yl)methyl diphosphate; 2-Methyl-4-amino-5-hydroxymethylpyrimidine diphosphate; 2-Methyl-4-amino-5-hydroxymethylpyrimidinediphosphate; 2-methyl-4-amino-5-hydroxymethylpyrimidine diphosphate; 4-amino-2-methyl-5-(diphosphooxymethyl)pyrimidine; 4-amino-2-methyl-5-diphosphonatooxymethylpyrimidine trianion; 4-amino-5-hydroxymethyl-2-methylpyrimidine-PP; HMP-PP

KEGG C04752; MetaCyc AMINO-HYDROXYMETHYL-METHYLPYRIMIDINE-PP; ChEBI 57841; BiGG 2mahmp

Formed in:
- 4-Amino-2-methyl-5-diphosphomethylpyrimidine [outside] <=> 4-Amino-2-methyl-5-diphosphomethylpyrimidine [inside] (rxn38726)
Consumed in:
- H+ + 4-Methyl-5--2-phosphoethyl-thiazole + 4-Amino-2-methyl-5-diphosphomethylpyrimidine <=> PPi + Thiamine phosphate (rxn02305, EC 2.5.1.3)
- ADP + 4-Amino-2-methyl-5-diphosphomethylpyrimidine => ATP + 4-Amino-5-phosphomethyl-2-methylpyrimidine (rxn03108, EC 2.7.4.7)
- H2O + 4-Amino-2-methyl-5-diphosphomethylpyrimidine => Phosphate + H+ + 4-Amino-5-phosphomethyl-2-methylpyrimidine (rxn07971)
- 2 H+ + 4-Amino-2-methyl-5-diphosphomethylpyrimidine + 2-(2-Carboxy-4-methylthiazol-5-yl)ethyl phosphate => CO2 + PPi + Thiamine phosphate (rxn23042, EC 2.5.1.3)
- 2 H+ + 4-Amino-2-methyl-5-diphosphomethylpyrimidine + 2-[(2R,5Z)-2-Carboxy-4-methylthiazol-5(2H)-ylidene]ethyl phosphate => CO2 + PPi + Thiamine phosphate (rxn23043, EC 2.5.1.3)